ribose-1,5-bisphosphate isomerase
EC 5.3.1.29
Class: Isomerases > Intramolecular oxidoreductases > Interconverting aldoses and ketoses, and related compounds
Systematic name: alpha-D-ribose 1,5-bisphosphate aldose-ketose-isomerase
Also called: R15P isomerase; ribulose 1,5-bisphosphate synthase; RuBP synthase

[Reaction]
  alpha-D-ribose 1,5-bisphosphate = D-ribulose 1,5-bisphosphate

[Reactions in KEGG]
  D-Ribose 1,5-bisphosphate <=> D-Ribulose 1,5-bisphosphate (R10555)

[Substrates]
  alpha-D-ribose 1,5-bisphosphate

[Products]
  D-ribulose 1,5-bisphosphate

[Pathways]
  Pentose phosphate pathway (map00030)
  Metabolic pathways (map01100)

[Comment]
  This archaeal enzyme is involved in AMP metabolism and CO2 fixation through type III RubisCO enzymes. The enzyme is activated by cAMP [2].

[Orthologs]
  ribose 1,5-bisphosphate isomerase (K18237)

[History]
  EC 5.3.1.29 created 2013

[References]
  Sato T et al. Archaeal type III RuBisCOs function in a pathway for AMP metabolism. Science 315:1003-6 (2007) PMID:17303759
  Aono R et al. Enzymatic characterization of AMP phosphorylase and ribose-1,5-bisphosphate isomerase functioning in an archaeal AMP metabolic pathway. J Bacteriol 194:6847-55 (2012) PMID:23065974
  Nakamura A et al. Dynamic, ligand-dependent conformational change triggers reaction of ribose-1,5-bisphosphate isomerase from Thermococcus kodakarensis KOD1. J Biol Chem 287:20784-96 (2012) PMID:22511789
